Published model iRS1563: Synthesis and degradation of ketone bodies
Organism: Zea mays
2 reactions and 3 genes.
The model file names no subsystems; reactions are grouped by the subsystem or pathway that their identifiers have in BiGG, VMH, KEGG or MetaCyc, so a group may be only a fragment of its pathway.

reaction | equation | compartment | EC | gene rule | PMID
R01360_c: (S)-3-hydroxy-3-methylglutaryl-CoA acetoacetate-lyase (acetyl-CoA-forming) | (S)-3-Hydroxy-3-methylglutaryl-CoA ⇌ Acetyl-CoA + Acetoacetate | cytoplasm | - | LOC103647427 | -
R01978_c: acetyl-CoA:acetoacetyl-CoA C-acetyltransferase (thioester-hydrolysing, carboxymethyl-forming) | CoA + H+ + (S)-3-Hydroxy-3-methylglutaryl-CoA ⇌ H2O + Acetyl-CoA + Acetoacetyl-CoA | cytoplasm | - | LOC100193000 and LOC100272481 and LOC100193000 and LOC100272481 | -